EC 2.7.11.18: myosin-light-chain kinase (BRENDA) (part 10 of 12)

Post-translational modification:
- phosphoprotein; Homo sapiens [Pai 2020]
- phosphoprotein (PAK phosphorylation of MLCK by p21- activated kinase, a kinase activated by the Rho family of GTPases, can inhibit MLCK activity); Mus musculus, Homo sapiens, Rattus norvegicus [Borisov 2008]
- phosphoprotein (diffential phosphorylation by Aurora B on serine residues during interphase and mitosis has regulatory function, phosphorylation sites for Aurora B on the enzyme, overview); Oryctolagus cuniculus [Dulyaninova 2004]
- phosphoprotein (diffential phosphorylation by Aurora B on serine residues, e.g. in the enzyme's IgG domain, during interphase and mitosis has regulatory function, phosphorylation sites for Aurora B on the enzyme, overview); Homo sapiens [Dulyaninova 2004]
- phosphoprotein (eotaxin induces enzyme phosphorylation by serine/threonine protein kinases e.g. by MAP kinases ERK1/2 and p38 at Thr43, phosphorylation is required for activation of the enzyme); Homo sapiens [Adachi 2003]
- phosphoprotein (in vitro, the N-terminal actinbinding domain of MLCK210 is located within residues 27-157 and is phosphorylated by cAMP-dependent protein kinase (PKA) and Aurora B at serine residues 140/149 leading to a decrease in N27-157 binding to actin, leading role of the S149D mutation in attenuation of N27-157 binding to the cytoskeletal structures. In vitro phosphorylation and determination of phosphorylation sites, overview); Gallus gallus [Vilitkevich 2015]
- phosphoprotein (protein kinase A phosphorylates MLCK in its regulatory domain at Ser1021 and Ser1034. The kinase activity of MLCK phosphorylated at Ser1021 is reduced, whereas that of MLCK phosphorylated at Ser1034 is not reduced); Bos taurus [Nakamura 2008]
- phosphoprotein (protein kinase A phosphorylates MLCK in its regulatory domain at Ser815 and Ser828. The kinase activity of MLCK phosphorylated at Ser815 is reduced, whereas that of MLCK phosphorylated at Ser828 is not reduced); Gallus gallus [Nakamura 2008]
- phosphoprotein (reversible Ser/Thr and Tyr nmMLCK phosphorylation contributes to differential regulation of enzymatic activity and cellular spatial targeting of the kinase. cAMP-dependent protein kinase A (PKA)-mediated phosphorylation of nmMLCK exerts paradoxical effects on kinase activity depending on whether the Ser/Thr phosphorylation sites resides within the unique nmMLCK N-terminus, the putative Src homology (SH) 3-binding sequences, or the calcium/calmodulin binding region. Tyr phosphorylation of nmMLCK by pp60src or c-Abl occurs during barrier disruption, during recovery, as well as following exposure to barrier enhancing stimuli. pp60src- or c-Abl-mediated phosphorylation of nmMLCK at Y464 and Y471 increases MLC kinase activity. The two major nmMLCK splice variants, nmMLCK1 (about 211 kDa) and nmMLCK2 (about 203 kDa), differ by 69 amino acids within exon 11 (partially deleted in nmMLCK2), a stretch that contains the highly phosphorylated Y464 and Y471, suggesting that nmMLCK splice variants are differentially regulated by Tyr phosphorylation); Homo sapiens [Shen 2015]
- phosphoprotein (the cardiac-specific isozyme probably performs also autophosphorylation); Mus musculus [Chan 2008]
- phosphoprotein (the enzyme is 140fold activated through phosphorylation at Thr166 by a recombinant constitutively active Ca2+/calmodulin-dependent protein kinase kinase, the enzyme performs autophosphorylation at Thr289, subsequent to Thr166 phosphorylation by the protein kinase kinase, and at several serine residues, leading to release of the autoinhibitory domain from the catalytic core, identification of phosphorylation sites); Dictyostelium discoideum [Tokumitsu 2004]
- phosphoprotein (the enzyme is phosphorylated and activated by mitogen activated protein kinase MAPK); Mus musculus [Deng 2005]

Variants:
- MLCK is downregulated by transfection with a small interfering RNA targeting MLCK (MLCK-siRNA) in rat small resistance mesenteric artery and in the rat embryonic aortic cell line A7r5. Expression of long (220 kDa) and short (130 kDa) MLCK is inhibited in MLCK-siRNA-transfected cells. Noradrenaline-induced contraction and Ca2+ signal are significantly depressed in MLCK-siRNA compared to scramble-siRNA-transfected small resistance mesenteric artery. Contraction and Ca2+ signal induced by high KCl and voltage-activated Ca2+ current are also significantly decreased in MLCK-siRNAtransfected resistance mesenteric artery; Rattus norvegicus [Martinsen 2014]
- an antisense morpholino oligonucleotide is designed to induce mis-splicing of exon 9 of im:7148400 and early termination of the transcript before its kinase domain; Danio rerio [Lou 2015]
- construction of 1-AMPK knock-out mice; Mus musculus [Horman 2008]
- construction of a dominant-negative MLCK mutant; Mus musculus [Connell 2006]
- construction of an enzyme mutant MLCK1745 which lacks the C-terminal amino acids including the autoinhibitory domain, and the myosin- and the calmodulin-binding sites, the MLCK1745 mutant increases the TNFalpha response to upregulate NFkappaB activity in transfected endothelial cells, MLCKATPdel mutant enzyme with defective ATP binding site inhibits TNFalpha-induced NFkappaB-activation activity in transfected endothelial cells; Homo sapiens [Wadgaonkar 2005a]
- construction of an enzyme mutant MLCK1745 which lacks the C-terminal amino acids including the autoinhibitory domain, and the myosin- and the calmodulin-binding sites, the MLCK1745 mutation leads to increased growth rates of transfected CV1 fibroblasts and an increase in basal level MLC phosphorylation compared to untransfected cells, stress fiber formation is unaffected by the mutation; Homo sapiens [Wadgaonkar 2003]
- construction of eMLCK or smMLCK knockout mutant mice by genetic or chemical methods, overview; Mus musculus [Tinsley 2004]
- construction of transgenic mice that express an skeletal muscle-MLCK, i.e. skMLCK, CaM biosensor in skeletal muscle to determine whether skMLCK or calmodulin is limiting to twitch force potentiation. Three transgenic mouse lines exhibited up to 22-fold increases in skMLCK protein expression in fast-twitch extensor digitorum longus muscle containing type IIa and IIb fibers, with comparable expressions in slow-twitch soleus muscle containing type I and IIa fibers, overview; Oryctolagus cuniculus [Ryder 2007]
- construction of truncation mutants of long and short MLCKs; Oryctolagus cuniculus [Yang 2006]
- deletion of DRFXXL motifs leads to a worse binding to actin filaments especially in the presence of Mg2+; Gallus gallus [Smith 2002]
- downregulation of MLCK in cultured smooth muscle cells reveals that MLC20 phosphorylation is not obligatory for the smooth muscle to contract, overview; Gallus gallus [Nakamura 2008]
- expression of a dominant-negative mutant of MLCK inhibits the TRPC5 channel activity, revealing an essential role of MLCK in maintaining TRPC5 channel activity; Homo sapiens [Shimizu 2006]
- generation of a fragment comprising the N-terminal 75 residues of MLCK; Homo sapiens [Hong 2015]
- generation of enzyme MLCK deletion in intestinal smooth muscle cells, phenotype, overview; Mus musculus [Chen 2014]
- generation of tamoxifen-inducible and smooth muscle-specific MLCK knockout mutant mice with loss of function and impaired smooth muscle contraction, severe gut dysmotility, phenotype, overview; Mus musculus [He 2008]
- knockdown of cardiac-MLCK by specific siRNAs decreases cardiac-MLCK phosphorylation and impairs epinephrine-induced activation of sarcomere reassembly, knockdown of zcardiac-MLCK expression using morpholino antisense oligonucleotides results in dilated cardiac ventricles and immature sarcomere structures; Homo sapiens [Seguchi 2007]
- knockdown of endogenous MLCK by two shRNA sequences: shMLCK1 is 5-GCTAGATTTGACTGCAAGATT-3' and shMLCK 2 is 5'-ACTGTCCTCTATGGCAATGAT-3'; Rattus norvegicus [Li 2016]
- long isozyme MLCK-210-deficient mice display a significantly improved survival with a greatly attenuated microvascular hyperpermeability response to albumin and fluid; Mus musculus [Reynoso 2007]
- serial carboxy-terminal deletions of the regulatory and catalytic domains are constructed and expressed in COS cells. The truncated kinases have no detectable myosin light chain kinase activity; Oryctolagus cuniculus [Herring 1990]
- silencing of MLCK1 via specific siRNA increases transepithelial resistance in Caco-2 cells; Homo sapiens [Clayburgh 2004]
- single nucleotide polymorphisms are involved in the risk of sepsis-related acute lung injury and asthma, haplotype analysis, overview; Homo sapiens [Christie 2008]
- the kinase activity of biotinylated-MLCK is comparable to MLCK without biotinylation using the regulatory light chain as the substrate. Biotinylated-MLCK and biotinylated-MLCK with attached streptavidin tag are able to fully phosphorylate smooth muscle myosin regulatory light chain; Gallus gallus [Hong 2013]
- vascular endothelial overexpression of the human nonmuscle isozyme of myosin light chain kinase-2 renders the transgenic mice susceptible to lipopolysaccharide-induced or mechanical-induced inflammatory lung injury, the homozygous mice show reduced fecundity and litter survival until weaning, as well as initially delayed growth compared to wild-type mice, phenotype and modeling, overview; Homo sapiens [Moitra 2008]
- A27F/A29R/A31R/A32F (mutant enzyme with defective ATP binding site, mutant leads to nearly unaltered MLC phosphorylation activity and altered morphology in transfected CV1 cells); Homo sapiens [Wadgaonkar 2003]
- A983P (dramatic increase in Ca2+ required for half-maximal activity); Oryctolagus cuniculus [Padre 2000]
- A986P (significantly increase in Ca2+ required for half-maximal activity, slightly decreased KM for regulatory light chain); Oryctolagus cuniculus [Padre 2000]
- H21P (naturally occuring single nucleotide polymorphism increasing the risk for acute lung injury within 5 das of traumatic insult); Homo sapiens [Christie 2008]
- M968P (10% Ca2+/calmodulin independent activity of total activity, decreased KM for regulatory light chain); Oryctolagus cuniculus [Padre 2000]
- P147S (naturally occuring single nucleotide polymorphism increasing the risk for acute lung injury within 5 das of traumatic insult); Homo sapiens [Christie 2008]
- P21H (site-directed mutagenesis, alters the N-terminal amino acid sequence of the non-muscle isoform of MLCK (nmMLCK) and is highly associated with susceptibility to acute lung injury and asthma, especially in individuals of African descent, the mutation causes minimal conformational changes compared to the wild-type enzyme); Homo sapiens [Shen 2015]
- S140D/S149D (site-directed mutagenesis of MLCK, the mutation attenuates the phosphorylation at Ser140 and Ser149 by PKA and Aurora B kinases, overview); Gallus gallus [Vilitkevich 2015]
- S147P (site-directed mutagenesis, alters the N-terminal amino acid sequence of the non-muscle isoform of MLCK (nmMLCK) and is highly associated with susceptibility to acute lung injury and asthma, especially in individuals of African descent, the mutation causes minimal conformational changes compared to the wild-type enzyme); Homo sapiens [Shen 2015]
- T146A (a naturally occuring point mutation in strain C57BL/6N, the mutation locates in exon1 of gene Mylk3); Mus musculus [Taniguchi 2015]
- V261A (site-directed mutagenesis, alters the N-terminal amino acid sequence of the non-muscle isoform of MLCK (nmMLCK) and is highly associated with susceptibility to acute lung injury and asthma, especially in individuals of African descent, the mutation causes minimal conformational changes compared to the wild-type enzyme); Homo sapiens [Shen 2015]

Subunits:
- MLCK domain structure, a fusion protein consisting of the N-terminal actin-binding domain, the central catalytic domain, and the C-terminal myosin-binding domain; Bos taurus [Nakamura 2008]
- MLCK domain structure, a fusion protein consisting of the Nterminal actin-binding domain, the central catalytic domain, and the C-terminal myosin-binding domain; Gallus gallus [Nakamura 2008]
- MLCK-210 contains an additional actin-binding domain at the N-terminus; Gallus gallus [Kudryashov 2004]
- SDS-PAGE; Ovis aries [Pato 1991]
- different molecular weights may be due to high sensitivity to proteolysis during purification; Gallus gallus, Meleagris gallopavo, Cavia porcellus, Homo sapiens, Rattus norvegicus, Bos taurus, Canis lupus familiaris [Stull 1986]
- gel electrophoresis in various buffers gives different molecular weights; Oryctolagus cuniculus [Nagamoto 1984]
- multienzyme complex with smooth muscle myosin light chain phosphatase; Gallus gallus [Sobieszek 1997b]
- skeletal muscle enzyme structure: overall asymmetric shape, globular head and tail region; Gallus gallus, Meleagris gallopavo, Bos taurus, Oryctolagus cuniculus [Bailin 1984]
- skeletal muscle myosin light chain kinases from different species share more identity than skeletal muscle and smooth muscle myosin light chain kinases from the same species; Gallus gallus [Leachman 1992]
- structure-function analysis of the non-muscle myosin light chain kinase (nmMLCK) isoform by NMR spectroscopy and molecular modeling, overview; Homo sapiens [Shen 2015]
- the MLCK locus encodes three transcripts from alternative promoters and produces two MLCK isoforms (short MLCK and long MLCK) and a C-terminal Ig module (telokin). Long MLCK (L-MLCK) is identical to short MLCK (S-MLCK) apart from a unique N-terminal extension containing two extra DFRXXL motifs and six Ig modules; Mus musculus [Chen 2014]
- the carboxyl terminus of the smooth muscle myosin light chain kinase is expressed as an independent protein, telokin; Oryctolagus cuniculus [Gallagher 1991b]
- the endothelial isozyme EC MLCK contains a unique N-terminal sequence which is a target for upregulation by signaling cascade components such as p60src, EC MLCK splice variants doamin structure; Homo sapiens [Wadgaonkar 2005b]
- the endothelial isozyme possesses a catalytic domain including the actin-binding domain and the calmodulin binding domain, like the smooth muscle isozyme, but also a protein-protein interaction domain including SH2 and SH3 domains; Mus musculus, Homo sapiens [Tinsley 2004]
- the high molecular weight endothelial enzyme is stably associated to a complex containing p60src and 80000 cortactin; Homo sapiens [Dudek 2002]
- x * 105000, SDS-PAGE; Homo sapiens [Hathaway 1979]
- x * 130000, SDS-PAGE; Sus scrofa [Higashi 1983]
- x * 135000, SDS-PAGE; Gallus gallus [Yamazaki 1987]
- x * 136000, SDS-PAGE, enzyme from smooth muscle; Rattus norvegicus [Gallagher 1991a]
- x * 138000, SDS-PAGE; Rattus norvegicus [Bissonnette 1989]
- x * 152000, SDS-PAGE; Bos taurus [Bartelt 1987]
- x * 152000, SDS-PAGE, recombinant enzyme; Oryctolagus cuniculus [Gallagher 1991a]
- x * 155000, SDS-PAGE; Bos taurus [Gallagher 1991a]
- x * 160000, SDS-PAGE; Bos taurus [Yamazaki 1987]
- x * 190000, recombinant Ca2+/calmodulin-dependent fluorescent biosensor MLCK, SDS-PAGE; Homo sapiens [Geguchadze 2004]
- x * 190000, recombinant enzyme mutant MLCK1745, SDS-PAGE, x * 210000, wild-type enzyme and mutant MLCKATPdel, SDS-PAGE; Homo sapiens [Wadgaonkar 2003]
- x * 214000, SDS-PAGE, from endothelium; Bos taurus [Verin 1998]
- x * 61000, isozyme cMLCK-2, SDS-PAGE; Mus musculus [Taniguchi 2015]
- x * 92000, SDS-PAGE; Oryctolagus cuniculus [Pires 1974]
- x * 94000, SDS-PAGE; Bos taurus [Wolf 1980]
- monomer; Bos taurus, Gallus gallus, Rattus norvegicus, Homo sapiens, Cavia porcellus, Canis lupus familiaris [Garcia 1997, Walsh 1982, Bissonnette 1989, Adelstein 1982, Stull 1986]
- monomer (1 * 130000, SDS-PAGE); Meleagris gallopavo [Walsh 1982, Adelstein 1981, Adelstein 1982, Stull 1986]
- monomer (1 * 214000, SDS-PAGE, endothelial enzyme); Homo sapiens [Garcia 1997]
- monomer (1 * 34000, SDS-PAGE); Dictyostelium discoideum [Tan 1990]
- monomer (1 * 37000, SDS-PAGE 2 forms of myosin light chain kinase); Limulus sp. [Sellers 1984]
- monomer (1 * 39000, SDS-PAGE, 2 forms of myosin light chain kinase); Limulus sp. [Sellers 1984]
- monomer (1 * 77000, SDS-PAGE); Oryctolagus cuniculus [Pires 1977]
- monomer (1 * 85000, SDS-PAGE); Bos taurus [Walsh 1979]
- monomer (1 * 94000, SDS-PAGE); Oryctolagus cuniculus [Nagamoto 1984]

Molecular weight:
- amino acid composition of rabbit; Oryctolagus cuniculus [Nagamoto 1984]
- amino acid sequence of an active fragment of rabbit skeletal muscle myosin light chain kinase; Oryctolagus cuniculus [Takio 1985]
- amino acid sequence of rabbit skeletal muscle myosin light chain kinase; Oryctolagus cuniculus [Takio 1986]
- different molecular weights may be due to high sensitivity to proteolysis during purification; Gallus gallus, Meleagris gallopavo, Cavia porcellus, Homo sapiens, Rattus norvegicus, Bos taurus, Canis lupus familiaris [Stull 1986]
- relative masses of various animal skeletal muscle enzymes; Gallus gallus, Meleagris gallopavo, Cavia porcellus, Homo sapiens, Rattus norvegicus, Bos taurus, Canis lupus familiaris [Stull 1986]
- 103000 Da (sedimentation equilibrium method); Oryctolagus cuniculus [Nagamoto 1984]
- 105000 Da (x * 105000, SDS-PAGE); Homo sapiens [Hathaway 1979]
- 108000 Da (smooth muscle isozyme); Mus musculus [Tinsley 2004]
- 108000-125000 Da (short myosin light chain kinase); Oryctolagus cuniculus [Dulyaninova 2004]
- 124000 Da (sedimentation equilibrium centrifugation); Meleagris gallopavo [Adelstein 1981, Adelstein 1982, Stull 1986]
- 125700 Da (calculated from sequence of DNA); Oryctolagus cuniculus [Gallagher 1991a]
- 127000 Da (sucrose density gradient centrifugation); Bos taurus [Bartelt 1987]
- 130000 Da (1 * 130000, SDS-PAGE); Meleagris gallopavo [Walsh 1982, Adelstein 1982, Stull 1986]
- 130000 Da (gel filtration); Meleagris gallopavo [Adelstein 1981]
- 130000 Da (short MLCK isozyme); Rattus norvegicus [Martinsen 2014]
- 130000 Da (x * 130000, SDS-PAGE); Sus scrofa [Higashi 1983]
- 130000-150000 Da (smooth muscle isozyme); Homo sapiens [Tinsley 2004]
- 135000 Da (x * 135000, SDS-PAGE); Gallus gallus [Yamazaki 1987]
- 136000 Da (x * 136000, SDS-PAGE, enzyme from smooth muscle); Rattus norvegicus [Gallagher 1991a]
- 138000 Da (x * 138000, SDS-PAGE); Rattus norvegicus [Bissonnette 1989]
- 140000 Da (endogenous MLCK, SDS-PAGE); Mus musculus [Raina 2009]
- 150000 Da; Homo sapiens [Adachi 2003]
- 150000 Da (gel filtration and sedimentation studies); Bos taurus [Serventi 1986]
- 152000 Da (x * 152000, SDS-PAGE); Bos taurus [Bartelt 1987]
- 152000 Da (x * 152000, SDS-PAGE, recombinant enzyme); Oryctolagus cuniculus [Gallagher 1991a]
- 155000 Da; Bos taurus [Kobayashi 1992, Nakamura 2008]
- 155000 Da (x * 155000, SDS-PAGE); Bos taurus [Gallagher 1991a]
- 160000 Da (x * 160000, SDS-PAGE); Bos taurus [Yamazaki 1987]
- 190000 Da (exogenous (biosensor) MLCK, SDS-PAGE); Mus musculus [Raina 2009]
- 190000 Da (x * 190000, recombinant Ca2+/calmodulin-dependent fluorescent biosensor MLCK, SDS-PAGE); Homo sapiens [Geguchadze 2004]
- 190000 Da (x * 190000, recombinant enzyme mutant MLCK1745, SDS-PAGE, x * 210000, wild-type enzyme and mutant MLCKATPdel, SDS-PAGE); Homo sapiens [Wadgaonkar 2003]
- 210000 Da; Gallus gallus [Kudryashov 2004]
- 210000 Da (endothelial isozyme); Mus musculus [Tinsley 2004]
- 210000 Da (gel filtration); Homo sapiens [Pai 2020]
- 210000 Da (high molecular weight myosin light chain kinase); Gallus gallus [Vilitkevich 2015]
- 210000 Da (long myosin light chain kinase); Homo sapiens [Dulyaninova 2004]
- 210000 Da (x * 190000, recombinant enzyme mutant MLCK1745, SDS-PAGE, x * 210000, wild-type enzyme and mutant MLCKATPdel, SDS-PAGE); Homo sapiens [Wadgaonkar 2003]
- 211000 Da (deduced from nucleotide sequence); Homo sapiens [Garcia 1997]
- 214000 Da (1 * 214000, SDS-PAGE, endothelial enzyme); Homo sapiens [Garcia 1997]
- 214000 Da (endothelial isozyme); Homo sapiens [Tinsley 2004]
- 214000 Da (x * 214000, SDS-PAGE, from endothelium); Bos taurus [Verin 1998]
- 215000 Da; Homo sapiens [Zhu 2008]
- 220000 Da (long MLCK isozyme); Rattus norvegicus [Martinsen 2014]
- 34000 Da; Dictyostelium discoideum [Tan 1990]
- 34000 Da (gel filtration); Dictyostelium discoideum [Tan 1990]
- 37000 Da (PAGE, 2 forms of myosin light chain kinase); Limulus sp. [Sellers 1984]
- 39000 Da (PAGE, 2 forms of myosin light chain kinase); Limulus sp. [Sellers 1984]
- 61000 Da; Mus musculus [Taniguchi 2015]
- 77000 Da (gel filtration); Oryctolagus cuniculus [Pires 1977]
- 85000 Da (gel filtration); Bos taurus [Walsh 1979]
- 92000 Da (x * 92000, SDS-PAGE); Oryctolagus cuniculus [Pires 1974]
- 926000 Da (deduced from nucleotide sequence, stretchin-MLCK); Drosophila melanogaster [Champagne 2000]
- 94000 Da (1 * 94000, SDS-PAGE); Oryctolagus cuniculus [Nagamoto 1984]
- 94000 Da (x * 94000, SDS-PAGE); Bos taurus [Wolf 1980]

References:
[Herring 1990] Herring, B.P.; Stull, J.T.; Gallagher, P.J. Domain characterization of rabbit skeletal muscle myosin light chain kinase (1990), J. Biol. Chem., 265, 1724-1730.
[Takio 1985] Takio, K.; Blumenthal, D.K.; Edelman, A.M.; Walsh, K.A.; Krebs, E.G.; Titani, K. Amino acid sequence of an active fragment of rabbit skeletal muscle myosin light chain kinase (1985), Biochemistry, 24, 6028-6037.
[Takio 1986] Takio, K.; Blumenthal, D.K.; Walsh, K.A.; Titani, K.; Krebs, E.G. Amino acid sequence of rabbit skeletal muscle myosin light chain kinase (1986), Biochemistry, 25, 8049-8057.
[Tan 1990] Tan, J.L.; Spudich, J.A. Dictyostelium myosin light chain kinase. Purification and characterization (1990), J. Biol. Chem., 265, 13818-13824.
[Gallagher 1991a] Gallagher, P.J.; Herring, B.P.; Griffin, S.A.; Stull, J.T. Molecular characterization of a mammalian smooth muscle myosin light chain kinase [published erratum appears in J Biol Chem 1992 May 5;267(13):9450] (1991), J. Biol. Chem., 266, 23936-23944.
[Gallagher 1991b] Gallagher, P.J.; Herring, B.P. The carboxyl terminus of the smooth muscle myosin light chain kinase is expressed as an independent protein, telokin (1991), J. Biol. Chem., 266, 23945-23952.
[Garcia 1997] Garcia, J.G.N.; Lazar, V.; Gilbert-McClain, L.I.; Gallagher, P.J.; Verin, A.D. Myosin light chain kinase in endothelium: molecular cloning and regulation (1997), Am. J. Respir. Cell Mol. Biol., 16, 489-494.
[Kobayashi 1992] Kobayashi, H.; Inoue, A.; Mikawa, T.; Kuwayama, H.; Hotta, Y.; Masaki, T.; Ebashi, S. Isolation of cDNA for bovine stomach 155 kDa protein exhibiting myosin light chain kinase activity (1992), J. Biochem., 112, 786-791.
[Pires 1974] Pires, E.; Perry, S.V.; Thomas, M.A.W. Myosin light-chain kinase, a new enzyme from striated muscle (1974), FEBS Lett., 41, 292-296.
[Pires 1977] Pires, E.M.V.; Perry, S.V. Purification and properties of myosin light-chain kinase from fast skeletal muscle (1977), Biochem. J., 167, 137-146.
[Nagamoto 1984] Nagamoto, H.; Yagi, K. Properties of myosin light chain kinase prepared from rabbit skeletal muscle by an improved method (1984), J. Biochem., 95, 1119-1130.
[Hathaway 1979] Hathaway, D.R.; Adelstein, R.S. Human platelet myosin light chain kinase requires the calcium-binding protein calmodulin for activity (1979), Proc. Natl. Acad. Sci. USA, 76, 1653-1657.
[Serventi 1986] Serventi, I.M.; Coffee, C.J. Characterization of myosin light-chain kinase from bovine adrenal medulla (1986), Arch. Biochem. Biophys., 245, 379-388.
[Walsh 1982] Walsh, M.P.; Hinkins, S.; Flink, I.L.; Hartshorne, D.J. Bovine stomach myosin light chain kinase: purification, characterization, and comparison with the turkey gizzard enzyme (1982), Biochemistry, 21, 6890-6896.
[Walsh 1979] Walsh, M.P.; Vallet, B.; Autric, F.; Demaille, J.G. Purification and characterization of bovine cardiac calmodulin-dependent myosin light chain kinase (1979), J. Biol. Chem., 254, 12136-12144.
[Wolf 1980] Wolf, H.; Hofmann, F. Purification of myosin light chain kinase from bovine cardiac muscle (1980), Proc. Natl. Acad. Sci. USA, 77, 5852-5855.
[Bartelt 1987] Bartelt, D.C.; Moroney, S.; Wolff, D.J. Purification, characterization and substrate specificity of calmodulin-dependent myosin light-chain kinase from bovine brain (1987), Biochem. J., 247, 747-756.
[Yamazaki 1987] Yamazaki, K.; Itoh, K.; Sobue, K.; Mori, T.; Shibata, N. Purification of caldesmon and myosin light chain (MLC) kinase from arterial smooth muscle: comparisons with gizzard caldesmon and MLC kinase (1987), J. Biochem., 101, 1-9.
[Pato 1991] Pato, M.D.; Lye, S.J.; Kerc, E. Purification and characterization of pregnant sheep myometrium myosin light chain kinase (1991), Arch. Biochem. Biophys., 287, 24-32.
[Higashi 1983] Higashi, K.; Fukunaga, K.; Matsui, K.; Maeyama, M.; Miyamoto, E. Purification and characterization of myosin light-chain kinase from porcine myometrium and its phosphorylation and modulation by cyclic AMP-dependent protein kinase (1983), Biochim. Biophys. Acta, 747, 232-240.
[Bissonnette 1989] Bissonnette, M.; Kuhn, D.; de Lanerolle, P. Purification and characterization of myosin light-chain kinase from the rat pancreas (1989), Biochem. J., 258, 739-747.
[Adelstein 1981] Adelstein, R.S.; Klee, C.B. Purification and characterization of smooth muscle myosin light chain kinase (1981), J. Biol. Chem., 256, 7501-7509.
[Adelstein 1982] Adelstein, R.S.; Klee, C.B. Purification of smooth muscle myosin light-chain kinase (1982), Methods Enzymol., 85, 298-308.
[Leachman 1992] Leachman, S.A.; Gallagher, P.J.; Herring, B.P.; McPhaul, M.J.; Stull, J.T. Biochemical properties of chimeric skeletal and smooth muscle myosin light chain kinases (1992), J. Biol. Chem., 267, 4930-4938.
[Bailin 1984] Bailin, G. Structure and function of a calmodulin-dependent smooth muscle myosin light chain kinase (1984), Experientia, 40, 1185-1188.
[Sellers 1984] Sellers, J.R.; Harvey, E.V. Purification of myosin light chain kinase from Limulus muscle (1984), Biochemistry, 23, 5821-5826.
[Stull 1986] Stull, J.T.; Nunnally, M.H.; Michnoff, C.H in Calmoduline-dependent protein kinases (1986), The Enzymes, 3rd. Ed. (Boyer, P. D. , Krebs, E. G. , eds. ), 17, 113-166.
[Verin 1998] Verin, A.D.; Gilbert-McClain, L.I.; Patterson, C.E.; Garcia, J.G.N. Biochemical regulation of the nonmuscle myosin light chain kinase isoform in bovine endothelium (1998), Am. J. Respir. Cell Mol. Biol., 19, 767-776.
[Sobieszek 1997b] Sobieszek, A.; Borkowski, J.; Babiychuk, V.S. Purification and characterization of a smooth muscle myosin light chain kinase-phosphatase complex (1997), J. Biol. Chem., 272, 7034-7041.
[Champagne 2000] Champagne, M.B.; Edwards, K.A.; Erickson, H.P.; Kiehart, D.P. Drosophila stretchin-MLCK is a novel member of the titin/myosin light chain kinase family (2000), J. Mol. Biol., 300, 759-777.
[Padre 2000] Padre, R.C.; Stull, J.T. Conformational requirements for Ca2+/calmodulin binding and activation of myosin light chain kinase (2000), FEBS Lett., 472, 148-152.
[Smith 2002] Smith, L.; Parizi-Robinson, M.; Zhu, M.S.; Zhi, G.; Fukui, R.; Kamm, K.E.; Stull, J.T. Properties of long myosin light chain kinase binding to F-actin in vitro and in vivo (2002), J. Biol. Chem., 277, 35597-35604.
[Dudek 2002] Dudek, S.M.; Birukov, K.G.; Zhan, X.; Garcia, J.G.N. Novel interaction of cortactin with endothelial cell myosin light chain kinase (2002), Biochem. Biophys. Res. Commun., 298, 511-519.
[Deng 2005] Deng, M.; Williams, C.J.; Schultz, R.M. Role of MAP kinase and myosin light chain kinase in chromosome-induced development of mouse egg polarity (2005), Dev. Biol., 278, 358-366.
[Kudryashov 2004] Kudryashov, D.S.; Stepanova, O.V.; Vilitkevich, E.L.; Nikonenko, T.A.; Nadezhdina, E.S.; Shanina, N.A.; Lukas, T.J.; Van Eldik, L.J.; Watterson, D.M.; Shirinsky, V.P. Myosin light chain kinase (210 kDa) is a potential cytoskeleton integrator through its unique N-terminal domain (2004), Exp. Cell Res., 298, 407-417.
[Dulyaninova 2004] Dulyaninova, N.G.; Bresnick, A.R. The long myosin light chain kinase is differentially phosphorylated during interphase and mitosis (2004), Exp. Cell Res., 299, 303-314.
[Geguchadze 2004] Geguchadze, R.; Zhi, G.; Lau, K.S.; Isotani, E.; Persechini, A.; Kamm, K.E.; Stull, J.T. Quantitative measurements of Ca(2+)/calmodulin binding and activation of myosin light chain kinase in cells (2004), FEBS Lett., 557, 121-124.
[Adachi 2003] Adachi, T.; Stafford, S.; Kayaba, H.; Chihara, J.; Alam, R. Myosin light chain kinase mediates eosinophil chemotaxis in a mitogen-activated protein kinase-dependent manner (2003), J. Allergy Clin. Immunol., 111, 113-116.
[Tokumitsu 2004] Tokumitsu, H.; Hatano, N.; Inuzuka, H.; Ishikawa, Y.; Uyeda, T.Q.; Smith, J.L.; Kobayashi, R. Regulatory mechanism of Dictyostelium myosin light chain kinase A (2004), J. Biol. Chem., 279, 42-50.
[Clayburgh 2004] Clayburgh, D.R.; Rosen, S.; Witkowski, E.D.; Wang, F.; Blair, S.; Dudek, S.; Garcia, J.G.; Alverdy, J.C.; Turner, J.R. A differentiation-dependent splice variant of myosin light chain kinase, MLCK1, regulates epithelial tight junction permeability (2004), J. Biol. Chem., 279, 55506-55513.
[Wadgaonkar 2003] Wadgaonkar, R.; Nurmukhambetova, S.; Zaiman, A.L.; Garcia, J.G. Mutation analysis of the non-muscle myosin light chain kinase (MLCK) deletion constructs on CV1 fibroblast contractile activity and proliferation (2003), J. Cell. Biochem., 88, 623-634.
[Wadgaonkar 2005a] Wadgaonkar, R.; Linz-McGillem, L.; Zaiman, A.L.; Garcia, J.G. Endothelial cell myosin light chain kinase (MLCK) regulates TNFalpha-induced NFkappaB activity (2005), J. Cell. Biochem., 94, 351-364.
[Wadgaonkar 2005b] Wadgaonkar, R.; Dudek, S.M.; Zaiman, A.L.; Linz-McGillem, L.; Verin, A.D.; Nurmukhambetova, S.; Romer, L.H.; Garcia, J.G. Intracellular interaction of myosin light chain kinase with macrophage migration inhibition factor (MIF) in endothelium (2005), J. Cell. Biochem., 95, 849-858.
[Tinsley 2004] Tinsley, J.H.; Yuan, S.Y.; Wilson, E. Isoform-specific knockout of endothelial myosin light chain kinase: closing the gap on inflammatory lung disease (2004), Trends Pharmacol. Sci., 25, 64-66.
[Yang 2006] Yang, C.X.; Chen, H.Q.; Chen, C.; Yu, W.P.; Zhang, W.C.; Peng, Y.J.; He, W.Q.; Wei, D.M.; Gao, X.; Zhu, M.S. Microfilament-binding properties of N-terminal extension of the isoform of smooth muscle long myosin light chain kinase (2006), Cell Res., 16, 367-376.
[Ryder 2007] Ryder, J.W.; Lau, K.S.; Kamm, K.E.; Stull, J.T. Enhanced skeletal muscle contraction with myosin light chain phosphorylation by a calmodulin-sensing kinase (2007), J. Biol. Chem., 282, 20447-20454.
[Connell 2006] Connell, L.E.; Helfman, D.M. Myosin light chain kinase plays a role in the regulation of epithelial cell survival (2006), J. Cell Sci., 119, 2269-2281.
[Seguchi 2007] Seguchi, O.; Takashima, S.; Yamazaki, S.; Asakura, M.; Asano, Y.; Shintani, Y.; Wakeno, M.; Minamino, T.; Kondo, H.; Furukawa, H.; Nakamaru, K.; Naito, A.; Takahashi, T.; Ohtsuka, T.; Kawakami, K.; Isomura, T.; Kitamura, S.; Tomoike, H.; Mochizuki, N.; Kitakaze, M. A cardiac myosin light chain kinase regulates sarcomere assembly in the vertebrate heart (2007), J. Clin. Invest., 117, 2812-2824.
[Shimizu 2006] Shimizu, S.; Yoshida, T.; Wakamori, M.; Ishii, M.; Okada, T.; Takahashi, M.; Seto, M.; Sakurada, K.; Kiuchi, Y.; Mori, Y. Ca2+-calmodulin-dependent myosin light chain kinase is essential for activation of TRPC5 channels expressed in HEK293 cells (2006), J. Physiol., 570, 219-235.
[Reynoso 2007] Reynoso, R.; Perrin, R.M.; Breslin, J.W.; Daines, D.A.; Watson, K.D.; Watterson, D.M.; Wu, M.H.; Yuan, S. A role for long chain myosin light chain kinase (MLCK-210) in microvascular hyperpermeability during severe burns (2007), Shock, 28, 589-595.
[Nakamura 2008] Nakamura, A.; Xie, C.; Zhang, Y.; Gao, Y.; Wang, H.H.; Ye, L.H.; Kishi, H.; Okagaki, T.; Yoshiyama, S.; Hayakawa, K.; Ishikawa, R.; Kohama, K. Role of non-kinase activity of myosin light-chain kinase in regulating smooth muscle contraction, a review dedicated to Dr. Setsuro Ebashi (2008), Biochem. Biophys. Res. Commun., 369, 135-143.
[Chan 2008] Chan, J.Y.; Takeda, M.; Briggs, L.E.; Graham, M.L.; Lu, J.T.; Horikoshi, N.; Weinberg, E.O.; Aoki, H.; Sato, N.; Chien, K.R.; Kasahara, H. Identification of cardiac-specific myosin light chain kinase (2008), Circ. Res., 102, 571-580.
[Christie 2008] Christie, J.D.; Ma, S.F.; Aplenc, R.; Li, M.; Lanken, P.N.; Shah, C.V.; Fuchs, B.; Albelda, S.M.; Flores, C.; Garcia, J.G. Variation in the myosin light chain kinase gene is associated with development of acute lung injury after major trauma (2008), Crit. Care Med., 36, 2794-2800.
[He 2008] He, W.Q.; Peng, Y.J.; Zhang, W.C.; Lv, N.; Tang, J.; Chen, C.; Zhang, C.H.; Gao, S.; Chen, H.Q.; Zhi, G.; Feil, R.; Kamm, K.E.; Stull, J.T.; Gao, X.; Zhu, M.S. Myosin light chain kinase is central to smooth muscle contraction and required for gastrointestinal motility in mice (2008), Gastroenterology, 135, 610-620.
[Horman 2008] Horman, S.; Morel, N.; Vertommen, D.; Hussain, N.; Neumann, D.; Beauloye, C.; El Najjar, N.; Forcet, C.; Viollet, B.; Walsh, M.P.; Hue, L.; Rider, M.H. AMP-activated protein kinase phosphorylates and desensitizes smooth muscle myosin light chain kinase (2008), J. Biol. Chem., 283, 18505-18512.
[Borisov 2008] Borisov, A.B.; Raeker, M.O.; Russell, M.W. Developmental expression and differential cellular localization of obscurin and obscurin-associated kinase in cardiac muscle cells (2008), J. Cell. Biochem., 103, 1621-1635.
[Zhu 2008] Zhu, H.Q.; Cheng, X.W.; Xiao, L.L.; Jiang, Z.K.; Zhou, Q.; Gui, S.Y.; Wei, W.; Wang, Y. Melatonin prevents oxidized low-density lipoprotein-induced increase of myosin light chain kinase activation and expression in HUVEC through ERK/MAPK signal transduction (2008), J. Pineal Res., 45, 328-334.
[Moitra 2008] Moitra, J.; Evenoski, C.; Sammani, S.; Wadgaonkar, R.; Turner, J.R.; Ma, S.F.; Garcia, J.G. A transgenic mouse with vascular endothelial over-expression of the non-muscle myosin light chain kinase-2 isoform is susceptible to inflammatory lung injury: role of sexual dimorphism and age (2008), Transl. Res., 151, 141-153.
[Raina 2009] Raina, H.; Zacharia, J.; Li, M.; Wier, W.G. Activation by Ca2+/calmodulin of an exogenous myosin light chain kinase in mouse arteries (2009), J. Physiol., 587, 2599-2612.
[Vilitkevich 2015] Vilitkevich, E.L.; Khapchaev, A.Y.; Kudryashov, D.S.; Nikashin, A.V.; Schavocky, J.P.; Lukas, T.J.; Watterson, D.M.; Shirinsky, V.P. Phosphorylation regulates interaction of 210-kDa myosin light chain kinase N-terminal domain with actin cytoskeleton (2015), Biochemistry (Moscow), 80, 1288-1297.
[Hong 2013] Hong, F.; Facemyer, K.C.; Carter, M.S.; Jackson, d.e.l..R.; Haldeman, B.D.; Ruana, N.; Sutherland, C.; Walsh, M.P.; Cremo, C.R.; Baker, J.E. Kinetics of myosin light chain kinase activation of smooth muscle myosin in an in vitro model system (2013), Biochemistry, 52, 8489-8500.
[Martinsen 2014] Martinsen, A.; Dessy, C.; Morel, N. Regulation of calcium channels in smooth muscle: new insights into the role of myosin light chain kinase (2014), Channels, 8, 402-413.
[Chen 2014] Chen, C.; Tao, T.; Wen, C.; He, W.Q.; Qiao, Y.N.; Gao, Y.Q.; Chen, X.; Wang, P.; Chen, C.P.; Zhao, W.; Chen, H.Q.; Ye, A.P.; Peng, Y.J.; Zhu, M.S. Myosin light chain kinase (MLCK) regulates cell migration in a myosin regulatory light chain phosphorylation-independent mechanism (2014), J. Biol. Chem., 289, 28478-28488.
[Lou 2015] Lou, S.S.; Diz-Munoz, A.; Weiner, O.D.; Fletcher, D.A.; Theriot, J.A. Myosin light chain kinase regulates cell polarization independently of membrane tension or Rho kinase (2015), J. Cell Biol., 209, 275-288.
[Hong 2015] Hong, F.; Brizendine, R.K.; Carter, M.S.; Alcala, D.B.; Brown, A.E.; Chattin, A.M.; Haldeman, B.D.; Walsh, M.P.; Facemyer, K.C.; Baker, J.E.; Cremo, C.R. Diffusion of myosin light chain kinase on actin: A mechanism to enhance myosin phosphorylation rates in smooth muscle (2015), J. Gen. Physiol., 146, 267-280.
[Li 2016] Li, L.; Wu, X.; Yue, H.Y.; Zhu, Y.C.; Xu, J. Myosin light chain kinase facilitates endocytosis of synaptic vesicles at hippocampal boutons (2016), J. Neurochem., 138, 60-73.
[Shen 2015] Shen, K.; Ramirez, B.; Mapes, B.; Shen, G.R.; Gokhale, V.; Brown, M.E.; Santarsiero, B.; Ishii, Y.; Dudek, S.M.; Wang, T.; Garcia, J.G. Structure-function analysis of the non-muscle myosin light chain kinase (nmMLCK) isoform by NMR spectroscopy and molecular modeling: influence of MYLK variants (2015), PLoS ONE, 10, e0130515.
[Taniguchi 2015] Taniguchi, M.; Okamoto, R.; Ito, M.; Goto, I.; Fujita, S.; Konishi, K.; Mizutani, H.; Dohi, K.; Hartshorne, D.J.; Itoh, T. New isoform of cardiac myosin light chain kinase and the role of cardiac myosin phosphorylation in alpha1-adrenoceptor mediated inotropic response (2015), PLoS ONE, 10, e0141130.
[Pai 2020] Pai, Y.C.; Weng, L.T.; Wei, S.C.; Wu, L.L.; Shih, D.Q.; Targan, S.R.; Turner, J.R.; Yu, L.C. Gut microbial transcytosis induced by tumor necrosis factor-like 1A-dependent activation of a myosin light chain kinase splice variant contributes to inflammatory bowel disease (2020), J. Crohns Colitis, 2021, 258-272 .